L-histidine degradation into L-glutamate in Xenopus laevis (African clawed frog)

Class: Amino-acid degradation

Sub-pathway: N-formimidoyl-L-glutamate from L-histidine
Step 3 of 3: Probable imidazolonepropionase, gene amdhd1, UniProt Q561L6, EC 3.5.2.7
  4-imidazolone-5-propanoate + H2O = N-formimidoyl-L-glutamate [RHEA:23660]
  Cofactors: Zn(2+), Fe(3+)
